Inorganic Ion Transport and Metabolism in an organism that the file does not name
Subsystem of OptFlux repository model iCyp752, a genome-scale metabolic model of an organism that the file does not name. It holds 1 reaction.
The model file names no subsystems; reactions are grouped by the subsystem or pathway that their identifiers have in BiGG, VMH, KEGG or MetaCyc, so a group may be only a fragment of its pathway.

- O2 [periplasm] <=> O2 [cytosol]. O2 transport via diffusion, no gene assigned.